# Riboflavin metabolism (PW002443)

Organism: Saccharomyces cerevisiae S288C
Source: YMDB

## Proteins
Ectonucleotide pyrophosphatase/phosphodiesterase 1 (NPP1, YCR026C, P25353); Ectonucleotide pyrophosphatase/phosphodiesterase 2 (NPP2, YEL016C, P39997); Acid phosphatase PHO11 (PHO11, YAR071W, P35842); Riboflavin kinase (FMN1, YDR236C, Q03778); Repressible acid phosphatase (PHO5, YBR093C, P00635); FAD synthase (FAD1, YDL045C, P38913); Bifunctional protein RIB2 (RIB2, YOL066C, Q12362); GTP cyclohydrolase-2 (RIB1, YBL033C, P38066); 5-amino-6-(5-phosphoribosylamino)uracil reductase (RIB7, YBR153W, P33312); 6,7-dimethyl-8-ribityllumazine synthase (RIB4, YOL143C, P50861); Riboflavin synthase alpha chain (RIB5, YBR256C, P38145); 3,4-dihydroxy-2-butanone 4-phosphate synthase (RIB3, YDR487C, Q99258); Constitutive acid phosphatase (PHO3, YBR092C, P24031); Low molecular weight phosphotyrosine protein phosphatase (LTP1, YPR073C, P40347); Probable acid phosphatase DIA3 (DIA3, YDL024C, P52290); Acid phosphatase PHO12 (PHO12, YHR215W, P38693)

## Metabolites
Flavin Mononucleotide; Adenosine triphosphate; NAD; NADH; 2,5-Diamino-4-hydroxy-6-(5-phosphoribosylamino)pyrimidine; Quinone; 5-Amino-6-(5'-phosphoribosylamino)uracil; 5-Amino-6-ribitylamino uracil; (2S)-2-Hydroxy-3-oxobutyl phosphate; Pyrophosphate; FAD; 5-Amino-6-(5'-phosphoribitylamino)uracil; Formic acid; 2,5-Diamino-6-(5-phosphono)ribitylamino-4(3H)-pyrimidinone; 5-Amino-6-(5-phospho-D-ribitylamino)uracil; 2-Hydroxy-3-oxobutyl phosphate; Riboflavin; GTP; FADH2; FMNH2; 5-Amino-6-(D-ribitylamino)uracil; 6,7-Dimethyl-8-(1-D-ribityl)lumazine; hydron; water; oxygen; ADP; D-ribulose 5-phosphate; dioxygen; 2,5-Diamino-6-(1-D-ribosylamino)pyrimidin-4(3H)-one 5'-phosphate; 2,5-Diamino-6-(1-D-ribitylamino)pyrimidin-4(3H)-one 5'-phosphate; 5-Amino-2,6-dioxy-4-(5'-phospho-D-ribitylamino)pyrimidine

## Reactions of these enzymes among the pathway's metabolites
1. GTP + water => Pyrophosphate + Formic acid + 2,5-Diamino-4-hydroxy-6-(5-phosphoribosylamino)pyrimidine + hydron; enzyme: GTP cyclohydrolase-2 (RIB1)
2. GTP + water => Formic acid + Pyrophosphate + 2,5-Diamino-6-(1-D-ribosylamino)pyrimidin-4(3H)-one 5'-phosphate; enzyme: GTP cyclohydrolase-2 (RIB1)
3. 2,5-Diamino-6-(1-D-ribosylamino)pyrimidin-4(3H)-one 5'-phosphate + NADH + hydron => 2,5-Diamino-6-(1-D-ribitylamino)pyrimidin-4(3H)-one 5'-phosphate + NAD; enzyme: 5-amino-6-(5-phosphoribosylamino)uracil reductase (RIB7)
4. 2,5-Diamino-6-(1-D-ribitylamino)pyrimidin-4(3H)-one 5'-phosphate => 5-Amino-2,6-dioxy-4-(5'-phospho-D-ribitylamino)pyrimidine; enzyme: Bifunctional protein RIB2 (RIB2)
5. Adenosine triphosphate + Riboflavin => ADP + Flavin Mononucleotide; enzyme: Riboflavin kinase (FMN1)
6. Adenosine triphosphate + Flavin Mononucleotide => Pyrophosphate + FAD; enzyme: FAD synthase (FAD1)
7. Adenosine triphosphate + Riboflavin => Adenosine diphosphate + Flavin Mononucleotide; enzyme: Riboflavin kinase (FMN1)
8. 2-Hydroxy-3-oxobutyl phosphate + 5-Amino-6-ribitylamino uracil => 6,7-Dimethyl-8-(1-D-ribityl)lumazine; enzyme: 6,7-dimethyl-8-ribityllumazine synthase (RIB4)
9. 6,7-Dimethyl-8-(1-D-ribityl)lumazine => Riboflavin + 5-Amino-6-ribitylamino uracil; enzyme: Riboflavin synthase alpha chain (RIB5)
10. 5-Amino-6-ribitylamino uracil + 2-Hydroxy-3-oxobutyl phosphate => water + 6,7-Dimethyl-8-(1-D-ribityl)lumazine + phosphate; enzyme: 6,7-dimethyl-8-ribityllumazine synthase (RIB4)